KE1: Altered steroidogenesis (gene/protein level)
Key event 2389, AOP-Wiki

Level of organisation: Cellular
Upstream events: MIE-A: Direct ligand interaction with nuclear hormone receptors (ERα/ERβ, AR) or interference with steroidogenic enzymes (e.g., CYP19A1) → receptor activation/antagonism or enzyme inhibition.; MIE-B: Photoactivation / photoproduct formation leading to ROS generation
Downstream events: KE5: Altered circulating reproductive hormones

Part of:
- organic UV filter and its Photoproducts reproductive toxicity pathways (AOP 616, as key event)